Candidate Homo sapiens genes, from OCR of the figure and alias matching: LIF, STAT3, ZBTB46, LIFR, MMP2, CTNNB1, CDH1, ZEB1, GATA3, CCND1, MMP13, ID1, MDM2

Caption: Dual and context-dependent role of LIF/LIFR axis as tumor promoter and suppressor supporting cancer progression and metastasis. Several different molecular mechanisms regulate LIF/LIFR signaling in various cancers. LIF and LIFR signals through various mechanism (s) and function as both tumor promoters and tumor suppressors in various malignancies. (A) Cancer promoting role and function of LIF/LIFR signaling. In prostate cancer cells, a lineage-specific transcription factor ZBTB46 is activated upon androgen deprivation therapy. The nuclear association of ZBTB46 induces LIF and subsequently leads to the activation of STAT3. LIF signaling induces ZBTB46 nuclear localization to support ZBTB46 oncogenic function and neuroendocrine differentiation as a positive feedback mechanism. LIFR act as a metastasis promoter in melanoma. LIFR levels progressively increase from normal nevi to primary melanoma, followed by metastatic melanoma. Knockdown of LIFR reduced phosphorylation of STAT3 but not YAP. LIFR was demonstrated to promote metastasis via MMP2 regulation. In pancreatic cancer, a vicious cycle is maintained between stellate cells in the stroma and pancreatic cancer cells in the epithelia. Genetic and pharmacological blockade of LIF/LIFR signaling was demonstrated to inhibit pancreatic cancer growth and metastasis, mainly by modulating epithelial to mesenchymal transition (EMT) phenotype through downregulation of ZEB1. Differential phosphorylation of STAT3 by LIF/LIFR signaling regulates the EMT and mesenchymal to epithelial transition (MET) switch. In lung cancer cells, a specific CD133+/CD83+ population acquires early migratory potential by activating LIFR/ERK/STAT3 (Serine 727) phosphorylation, resulting in transcription regulation of Cyclin Dl, GATA3, and E-Cadherin. On the other hand, upon persistent treatment of bone marrow-derived mesenchymal stem cells, derived media exposure to other specific CD151+/CD38+ populations exhibit activation of STAT3 signaling by activating IL-6R/phosphorylated STAT3 (Tyrosine 705), resulting in downregulation of E-Cadherin and upregulation of Twist1 showing the re-differentiation (MET) phenotype. LIF negatively regulates p53 expression. LIF/LIFR signaling mediates STAT3 activation, which in turn induces inhibitor of DNA binding 1 (ID1) gene to upregulate MDM2. Translational increases in the MDM2 by LIF accelerate the degradation of p53 protein expression; thereby, LIF negatively regulates p53 function via STAT3/ID1/MDM2 pathway. (B) Tumor suppressor role and function of LIF/LIFR axis. In pancreatic cancer, LIFR suppresses the growth, invasion, and migration of PC cells in vitro and metastasis in vivo by inducing epithelial marker E-cadherin and suppressing mesenchymal markers such as vimentin and slug as well as altering β-catenin. LIFR suppresses the metastatic potential of breast cancer cells by inactivation of functional Hippo-Yes-associated protein (YAP) signaling. Similar to breast and pancreatic cancer, LIFR also negatively regulates HCC metastasis by activating JAK1/PI3K/AKT pathway resulting in MMP13 expressional alteration forcing towards lung metastasis.
Paper: The Pleiotropic role, functions and targeted therapies of LIF/LIFR axis in cancer: Old spectacles with new insights. Sushanta Halder, et al. Biochim Biophys Acta Rev Cancer. ;1877(4):188737-188737. PMC9793423, F5
Pathway figure: Pleiotropic role, functions and targeted therapies of LIF/LIFR axis in cancer: Old spectacles with new insights
